Pathway figure: Daidzein from Dietary Supplement to a Drug Candidate: An Evaluation of Potential
Paper: Daidzein from Dietary Supplement to a Drug Candidate: An Evaluation of Potential. Mohammed Ubaid, et al. ACS Omega. 2023 Sep 12;8(36):32271-32293. PMC10538961, F4

Caption: A seven-step biosynthesis pathway of DDZ which starts in the presence of phenylalanine as it acts as a precursor. DDZ is formed from liquiritigenin in the presence of glucosyl transferase.
